Pathway figure: Sulfur Metabolism Under Stress
Paper: Sulfur Metabolism Under Stress. Colin G. Miller, et al. Antioxid Redox Signal.  December 1, 2020;33(16):1158-1173. PMC7699002, F5
Candidate Homo sapiens genes, from OCR of the figure and alias matching: GBA1, GBA1LP, GBA3, ATP8A2, DECR1, GAPDH, GAPDHP44

Caption: Redox sensing and metabolic reprioritization by GAPDH. GAPDH, a critical enzyme on the energy generating triosephosphate pathway, has a highly reactive Cys-thiolate ion in the active site (S−). In normal conditions, GAPDH is active and flux of glucose through the triose-P pathway for energetics versus through the pentose-P pathway for generating NADPH is balanced. During oxidative stress, H2O2 oxidizes the active site thiolate, which inactivates glycolytic activity of GAPDH, lowering glycolytic flux and making more glucose available for the pentose-P pathway; and converts GAPDH into a nuclear-localized transcription factor that further favors antioxidant activities of NADPH arising from the pentose-P pathway. GAPDH, glyceraldehyde-3-phosphate dehydrogenase.
